SynGO synapse annotation of TMEM230
Organism: Homo sapiens
Type: Gene Ontology causal activity model
Rationale: Authors hypothesize that "The much smaller molecular size and fewer transmembrane segments of TMEM230 in comparison to known neurotransmitter transport proteins indicate that TMEM230 is likely to be a trafficking protein rather than a neurotransmitter transport protein in synaptic vesicles." Figure 4: Cultured mouse midbrain primary neurons were cotransfected with expression vectors encoding VAMP2 fused to eGFP (pEGFP-VAMP2) and a tag-free version of wild-type TMEM230 or each of the TMEM230 mutants. "Live imaging showed that expression of all four Parkinson's disease-linked mutants led to significantly slower movement of synaptic vesicles, as shown by reduced transport speed, track length and displacement length, in comparison to cells expressing wild-type protein.". Experimental description: Results, Figure 4 legend: "Fluorescence images of synaptic vesicles in transfected primary neurons. Cultured mouse midbrain primary neurons were cotransfected with expression vectors encoding VAMP2 fused to eGFP (pEGFP-VAMP2) and a tag-free version of wild-type TMEM230 or each of the TMEM230 mutants (in the pIRES2-ZsGreen1 vector)" The mutant constructs used to demonstrate the phenotype were actually expressing human protein sequences; "Two cDNA clones containing the full-length human TMEM230 coding sequences (RG219820, isoform 1; RG213024, isoform 2) were used as templates for construction of these expression constructs." Doesn't matter in practise; this protein is very strongly conserved. Mouse and human protein sequences are both 120 amino-acids long and protein alignment using uniprot webtool showed only 4 AA differ.

Annotated activities:
1. activity of TMEM230 [cell-based assay, confocal microscopy, over expression analysis: PMID 27270108]
   part of: axonal transport (occurs in midbrain) [PMID 27270108]

Gene products: TMEM230